Relations of Homo sapiens BUD31 in Comparative Toxicogenomics Database, through Pathway Commons
Gene-to-gene relations here were derived automatically, often by joining two papers through a shared chemical. They need not mean that one gene acts on the other.

BUD31 is affected by (-)-epigallocatechin 3-gallate [PMID 22079256]; 2,2',4,4'-Tetrabromodiphenyl ether [PMID 37385330]; 2,3,7,8-tetrachlorodibenzodioxine [PMID 19684285, 34747641]; 2-palmitoylglycerol [PMID 37199045]; CGP 52608 [PMID 28238834]; Lactic Acid [PMID 30851411]; N(alpha)-methyl-L-tryptophan [PMID 31054353]; Yessotoxin [PMID 30679557]; acrolein [PMID 32699268, 32845096]; acrylamide [PMID 32763439]; aflatoxin B1 [PMID 27153756]; alpha-pinene [PMID 32699268]; benzo[a]pyrene [PMID 27901495]; bisphenol A [PMID 21786754, 30903817]; butanal [PMID 26079696]; chloropicrin [PMID 26352163]; copper(II) sulfate [PMID 19549813]; cyclosporin A [PMID 20106945, 25562108]; doxorubicin [PMID 29803840]; ethyl methanesulfonate [PMID 23649840]; ivermectin [PMID 32959892]; methyl methanesulfonate [PMID 23649840]; ozone [PMID 32699268, 32845096]; paracetamol [PMID 29067470, 33387578]; phenobarbital [PMID 19159669].
BUD31 is affected by potassium chromate [PMID 22079256]; sunitinib [PMID 31533062]; torkinib [PMID 30679557]; trichostatin A [PMID 28542535]; tunicamycin [PMID 29453283]; urethane [PMID 28818685]; valproic acid [PMID 29154799]; volatile organic compound [PMID 32699268].
BUD31 is in a complex with RORA.